# Recycling endosome membrane
Organism: Homo sapiens
Source: UniProt location, location

Members (83):
- ABCB11, ABHD17B, ABHD17C, ACAP1, ARF6, ATG9A, ATP11B, ATP11C, ATP13A3, ATP13A4, ATP9A, BAIAP3, BOK, CD274, CFTR, CLCN4, CMTM6, DYNC1LI1, EHD1, EHD3, EHD4, ENTREP1, GGA3, GRIA1, GRIPAP1, INPP4A, MCOLN2, MICALL1, MTMR4, NEU3, NSG1, NTRK1, PACSIN2, PDLIM4, PLEKHB2, RAB10, RAB11A, RAB11B, RAB11FIP2, RAB11FIP3, RAB11FIP4, RAB11FIP5, RAB12, RAB13, RAB17, RAB4A, RAB8A, RAP2A, RAP2B, RAP2C
- RFFL, SCAMP1, SCAMP2, SCAMP5, SLC1A1, SLC26A7, SLC30A10, SLC31A1, SLC36A2, SLC39A4, SLC9A3, SLC9A5, SLC9A6, SLC9A7, SLC9A9, SLC9B2, SNX18, SORCS2, SORL1, STX12, STX6, SYT11, SYT5, TPCN1, VAMP3, VPS13B, VTI1B, WASH2P, WASH3P, WASH4P, WASH6P, WASHC1, ZFYVE27